Water Pollutants, Chemical
Rattus norvegicus, Comparative Toxicogenomics Database, MeSH D014874

Water Pollutants, Chemical results in increased activity of protein:
- Cat, Gsr (PMID 17031751)
- G6pd, Ldhc (PMID 25179371)
- Ahr (PMID 15087167)

Water Pollutants, Chemical results in increased expression of protein:
- Cdkn1a, Clu, Havcr1, Spp1 (PMID 23811332)

Water Pollutants, Chemical results in decreased expression of protein:
- Fshb, Lhb, Prl, Tshb (PMID 25179371)

Water Pollutants, Chemical results in decreased activity of protein:
- Cat (PMID 25179371)

Effects on cell and tissue processes:
- Water Pollutants, Chemical results in increased cellular aromatic compound metabolic process, in Liver, Cell Line, Tumor (PMID 15087167)
- Water Pollutants, Chemical results in increased detection of oxidative stress, in Testis (PMID 25179371)
- Water Pollutants, Chemical results in decreased glutathione peroxidase activity, in Testis (PMID 25179371)
- Water Pollutants, Chemical results in increased glutathione transferase activity, in Testis (PMID 25179371)
- Water Pollutants, Chemical results in increased hydrogen peroxide biosynthetic process, in Testis (PMID 25179371)
- Water Pollutants, Chemical results in increased lipid catabolic process, in Testis (PMID 25179371)
- Water Pollutants, Chemical results in decreased superoxide dismutase activity, in Testis (PMID 25179371)
